Pathway: AMP biosynthesis via de novo pathway
Organism: Streptococcus thermophilus (strain ATCC BAA-491 / LMD-9)

Class: Purine metabolism

Sub-pathway: AMP from IMP
Step 1 of 2: Adenylosuccinate synthetase, gene purA (STER_1913), UniProt Q03IE5, EC 6.3.4.4
  IMP + L-aspartate + GTP = N(6)-(1,2-dicarboxyethyl)-AMP + GDP + phosphate + 2 H(+) [RHEA:15753]
  Cofactors: Mg(2+)
  Location: Cytoplasm
  Function: Plays an important role in the de novo pathway of purine nucleotide biosynthesis. Catalyzes the first committed step in the biosynthesis of AMP from IMP.
  Evidence for the pathway: by sequence model
